Pyrroloquinoline quinone biosynthesis in Rhodopseudomonas palustris (strain TIE-1)

Class: Cofactor biosynthesis

Member: Coenzyme PQQ synthesis protein B, gene pqqB (Rpal_2158), UniProt B3QBS9
  Function: May be involved in the transport of PQQ or its precursor to the periplasm.
  Evidence for the pathway: by sequence model
Member: Pyrroloquinoline-quinone synthase, gene pqqC (Rpal_2159), UniProt B3QBT0, EC 1.3.3.11
  6-(2-amino-2-carboxyethyl)-7,8-dioxo-1,2,3,4,7,8-hexahydroquinoline-2,4-dicarboxylate + 3 O2 = pyrroloquinoline quinone + 2 H2O2 + 2 H2O + H(+) [RHEA:10692]
  Evidence for the pathway: by sequence model
Member: PqqA binding protein, gene pqqD (Rpal_2160), UniProt B3QBT1
  Function: Functions as a PqqA binding protein and presents PqqA to PqqE, in the pyrroloquinoline quinone (PQQ) biosynthetic pathway.
  Evidence for the pathway: by sequence model
